Organism: Mus musculus

Ligands in cell-cell communication lists:
1. Bst2 (Bone marrow stromal antigen 2): listed by OmniPath ligrecextra; PMID 20193018, 19564354

Receptor: E9Q1Z6